Enzyme: acyl-Kdo2-lipid IVA acyltransferase
EC 2.3.1.243
Class: Transferases > Acyltransferases > Transferring groups other than aminoacyl groups
Systematic name: fatty acyl-[acyl-carrier protein]:alpha-Kdo-(2->4)-alpha-Kdo-(2->6)-(acyl)-[lipid IVA] O-acyltransferase
Also called: lpxM (gene name); MsbB acyltransferase; myristoyl-[acyl-carrier protein]:alpha-Kdo-(2->4)-alpha-Kdo-(2->6)-(dodecanoyl)-lipid IVA O-myristoyltransferase; tetradecanoyl-[acyl-carrier protein]:dodecanoyl-Kdo2-lipid IVA O-tetradecanoyltransferase; lauroyl-Kdo2-lipid IVA myristoyltransferase

## Reaction
  a fatty acyl-[acyl-carrier protein] + an alpha-Kdo-(2->4)-alpha-Kdo-(2->6)-(acyl)-[lipid IVA] = an alpha-Kdo-(2->4)-alpha-Kdo-(2->6)-(acyl)2-[lipid IVA] + an [acyl-carrier protein]

## Reactions in KEGG
  Tetradecanoyl-[acp] + Lauroyl-KDO2-lipid IV(A) <=> KDO2-lipid A + Acyl-carrier protein (R05075)
  Tetradecanoyl-[acp] + (9Z)-Hexadec-9-enoyl-KDO2-lipid IV(A) <=> Palmitoleoyl-myristoyl-KDO2-lipid A + Acyl-carrier protein (R12197)

## Substrates
  fatty acyl-[acyl-carrier protein]; alpha-Kdo-(2->4)-alpha-Kdo-(2->6)-(acyl)-[lipid IVA]

## Products
  alpha-Kdo-(2->4)-alpha-Kdo-(2->6)-(acyl)2-[lipid IVA]; [acyl-carrier protein]

## Pathways
  Lipopolysaccharide biosynthesis (map00540)
  Metabolic pathways (map01100)

## Comment
  The enzyme is involved in the biosynthesis of the phosphorylated outer membrane glycolipid lipid A. It transfers an acyl group to the 3-O position of the 3R-hydroxyacyl already attached at the 2-O position of the non-reducing glucosamine molecule. The enzyme from the bacterium Escherichia coli is specific for myristoyl (C14) acyl groups, giving the enzyme its previous accepted name. However, enzymes from different species accept highly variable substrates.

## Orthologs
  lauroyl-Kdo2-lipid IVA myristoyltransferase (lpxM, msbB, K02560): E. coli lpxM

## History
  EC 2.3.1.243 created 2014, modified 2021

## References
  Clementz T et al. Function of the Escherichia coli msbB gene, a multicopy suppressor of htrB knockouts, in the acylation of lipid A. Acylation by MsbB follows laurate incorporation by HtrB. J Biol Chem 272:10353-60 (1997) PMID:9099672
  Dovala D et al. Structure-guided enzymology of the lipid A acyltransferase LpxM reveals a dual activity mechanism. Proc Natl Acad Sci U S A 113:E6064-E6071 (2016) PMID:27681620
